Txnip: innate immunity interactions
Curated in InnateDB. Organism: Mus musculus.

Txn1 interacts with Txnip (physical association). anti bait coimmunoprecipitation, blood, PMID 23994575
Txnip interacts with Nlrp3 (physical association). anti bait coimmunoprecipitation, blood, PMID 23994575